Enzyme: caldesmon-phosphatase
EC 3.1.3.55
Class: Hydrolases > Acting on ester bonds > Phosphoric-monoester hydrolases
Systematic name: caldesmon-phosphate phosphohydrolase
Also called: SMP-I; smooth muscle caldesmon phosphatase

Reaction:
  caldesmon phosphate + H2O = caldesmon + phosphate

Reactions in KEGG:
  Caldesmon phosphate + H2O <=> Caldesmon + Orthophosphate (R02885)

Substrates:
  caldesmon phosphate; H2O

Products:
  caldesmon; phosphate

Comment:
  Dephosphorylation activates the calmodulin- and actin-binding ability of the protein caldesmon.

History:
  EC 3.1.3.55 created 1989

References:
  Ngai PK and Walsh MP. Inhibition of smooth muscle actin-activated myosin Mg2+-ATPase activity by caldesmon. J Biol Chem 259:13656-9 (1984) PMID:6150036
